Hydrogen sulfide biosynthesis in Escherichia coli (strain SMS-3-5 / SECEC)

Class: Sulfur metabolism

Sub-pathway: sulfite from sulfate
Step 1 of 3: Sulfate adenylyltransferase subunit 2, gene cysD (EcSMS35_2878), UniProt B1LQ73, EC 2.7.7.4
  sulfate + ATP + H(+) = adenosine 5'-phosphosulfate + diphosphate [RHEA:18133]
  Function: With CysN forms the ATP sulfurylase (ATPS) that catalyzes the adenylation of sulfate producing adenosine 5'-phosphosulfate (APS) and diphosphate, the first enzymatic step in sulfur assimilation pathway. APS synthesis involves the formation of a high-energy phosphoric-sulfuric acid anhydride bond driven by GTP hydrolysis by CysN coupled to ATP hydrolysis by CysD.
  Evidence for the pathway: by sequence model
Step 1 of 3: Sulfate adenylyltransferase subunit 1, gene cysN (EcSMS35_2877), UniProt B1LQ72, EC 2.7.7.4
  sulfate + ATP + H(+) = adenosine 5'-phosphosulfate + diphosphate [RHEA:18133]
  Evidence for the pathway: by sequence model
Step 2 of 3: Adenylyl-sulfate kinase, gene cysC (EcSMS35_2876), UniProt B1LQ71, EC 2.7.1.25
  adenosine 5'-phosphosulfate + ATP = 3'-phosphoadenylyl sulfate + ADP + H(+) [RHEA:24152]
  Function: Catalyzes the synthesis of activated sulfate.
  Evidence for the pathway: by sequence model
Step 3 of 3: Phosphoadenosine 5'-phosphosulfate reductase, gene cysH (EcSMS35_2890), UniProt B1LQ85, EC 1.8.4.8
  [thioredoxin]-disulfide + sulfite + adenosine 3',5'-bisphosphate + 2 H(+) = [thioredoxin]-dithiol + 3'-phosphoadenylyl sulfate [RHEA:11724]
  Location: Cytoplasm
  Evidence for the pathway: by sequence model

Sub-pathway: hydrogen sulfide from sulfite (NADPH route)
Step 1 of 1: Sulfite reductase [NADPH] hemoprotein beta-component, gene cysI (EcSMS35_2891), UniProt B1LQ86, EC 1.8.1.2
  hydrogen sulfide + 3 NADP(+) + 3 H2O = sulfite + 3 NADPH + 4 H(+) [RHEA:13801]
  Cofactors: siroheme, [4Fe-4S] cluster
  Evidence for the pathway: by sequence model
